# Blastomycosis
KEGG disease H01501
Category: Fungal infectious disease

Blastomycosis is a fungal infection caused by the organism Blastomyces dermatitidis, which is a dimorphic fungus that grows as a filamentous mold in the environment and as budding yeast in human tissue. Blastomycosis is primarily a pulmonary infection, but dissemination occurs frequently and leads to the involvement of skin, bones and joints, the genitourinary tract, and other areas.

Pathogens:
Blastomyces dermatitidis
Blastomyces gilchristii

Drugs:
Amphotericin B
Ketoconazole
Itraconazole

Classification:
Human diseases in ICD-11 classification > 01 Certain infectious or parasitic diseases > Mycoses > 1F22  Blastomycosis
Genome-based classification of infectious diseases > Fungal infections (mycosis) > Infections caused by ascomycetes

Cross-references:
ICD-11: 1F22
MeSH: D001759
MedlinePlus: 000102

References:
Smith JA and Gauthier G. New Developments in Blastomycosis. Semin Respir Crit Care Med 36:715-28 (2015) doi:10.1055/s-0035-1562898
Baumgardner DJ et al. Symptoms of pulmonary blastomycosis: northern Wisconsin, United States. Wilderness Environ Med 15:250-6 (2004) doi:10.1580/1080-6032(2004)015[0250:SOPBNW]2.0.CO;2
Smith JA and Kauffman CA. Blastomycosis. Proc Am Thorac Soc 7:173-80 (2010) doi:10.1513/pats.200906-040AL
